MNXR121868: indole-2-monooxygenase

Reaction: indolin-2-one (MNXM1049) + an oxidized flavin (MNXM729100) + H2O (WATER) = a reduced flavin (MNXM728238) + indole (MNXM735090) + O2 (MNXM735438)
Not balanced or not checked.
Compounds:
- indolin-2-one (MNXM1049; chebi:31697), C8H7NO, charge 0, SMILES O=C1CC2=C(C=CC=C2)N1
- an oxidized flavin (MNXM729100; chebi:60531), C12H8N4O2*, charge -1, SMILES [*]N1C2=CC(C)=C(C)C=C2N=C2C(=O)[N-]C(=O)N=C21
- H2O (WATER; mnx:WATER), H2O, charge 0, SMILES [H]O[H]
- a reduced flavin (MNXM728238; chebi:62787), C12H11N4O2*, charge 0, SMILES [*]N1C2=CC(C)=C(C)C=C2NC2=C1NC(=O)NC2=O
- indole (MNXM735090; chebi:16881), C8H7N, charge 0, SMILES C1=CC2=C(C=C1)NC=C2
- O2 (MNXM735438; chebi:15379), O2, charge 0, SMILES O=O
EC numbers: 1.14.14.153 (indole-2-monooxygenase)

The same reaction in each source database:
- MetaCyc RXN-6681: indole + dioxygen + a reduced [NADPH-hemoprotein reductase] => indolin-2-one + an oxidized [NADPH-hemoprotein reductase] + H2O
